DQ915964 | Aran_00010 | 1541 | 711 | - | putative DNA-binding protein | | | 5.1 general function |
DQ915964 | Aran_00020 | 2680 | 2069 | - | hypothetical protein | | | 5.4 hypothetical protein |
DQ915964 | Aran_00030 | 3617 | 5569 | + | putative oxidoreductase | | | 5.1 general function |
DQ915964 | Aran_00040 | 8852 | 6024 | - | putative AfsR family transcriptional regulator | | SARP family | 4.1 transcriptional regulator |
DQ915964 | Aran_00050 | 11256 | 9913 | - | putative cytochrome P450 | | | 3.3 modification reduction |
DQ915964 | Aran_00060 | 12216 | 11272 | - | putative cyclase/dehydratase | | 1st ring | 3.4 other modification |
DQ915964 | Aran_00070 | 13039 | 12254 | - | putative polyketide C-9 ketoreductase | | | 3.3 modification reduction |
DQ915964 | Aran_00080 | 13224 | 13679 | + | hypothetical protein | | | 5.4 hypothetical protein |
DQ915964 | Aran_00090 | 14120 | 13854 | - | polyketide synthase acyl carrier protein subunit | | type II PKS | 1.1 PKS |
DQ915964 | Aran_00100 | 15370 | 14144 | - | polyketide synthase chain length factor subunit | | type II PKS | 1.1 PKS |
DQ915964 | Aran_00110 | 16638 | 15367 | - | polyketide synthase beta-ketoacyl synthase subunit | | type II PKS | 1.1 PKS |
DQ915964 | Aran_00120 | 17617 | 16844 | - | putative cyclase | | 2nd and 3rd ring | 3.4 other modification |
DQ915964 | Aran_00130 | 18199 | 18807 | + | putative two-component system response regulator | | | 4.1 transcriptional regulator |
DQ915964 | Aran_00140 | 19957 | 18737 | - | putative two-component system histidine kinase | | | 5.1 general function |
DQ915964 | Aran_00150 | 20708 | 21517 | + | putative transcriptional regulator | | SARP family | 4.1 transcriptional regulator |
DQ915964 | Aran_00160 | 21987 | 21568 | - | putative C-12 oxygenase | | anthraquinone | 3.3 modification reduction |
DQ915964 | Aran_00170 | 22646 | 21990 | - | hypothetical protein | | | 5.4 hypothetical protein |
DQ915964 | Aran_00180 | 25870 | 22835 | - | SNF2 family protein | | | 5.2 function unknown |
DQ915964 | Aran_00190 | 27349 | 26090 | - | putative O-methyltransferase | | | 3.2 modification methylation |
DQ915964 | Aran_00200 | 27737 | 29260 | + | putative drug resistance transporter | | | 4.3 transport |
DQ915964 | Aran_00210 | 29585 | 30868 | + | glycosyltransferase | | | 2.3 modification addition of sugar moiety |
DQ915964 | Aran_00220 | 32867 | 31341 | - | putative FAD-dependent oxidoreductase | | | 3.3 modification reduction |
DQ915964 | Aran_00230 | 33305 | 34192 | + | putative C-7 ketoreductase | | | 3.3 modification reduction |
DQ915964 | Aran_00240 | 34559 | 35758 | + | putative O-methyltransferase | | | 3.2 modification methylation | biosynthetic gene cluster (DoBISCUIT) (part 1 of 2)

Organism: Streptomyces echinatus; strain Tü303

Genes, in cluster order
- Aran_00040 (Aran_00040, DQ915964 8852-6024, -): putative AfsR family transcriptional regulator. SARP family; 4.1 transcriptional regulator
  note: orf4
  PMID 17357167: Cloning and heterologous expression of the aranciamycin biosynthetic gene cluster revealed a new flexible glycosyltransferase. (Chembiochem. , 2007) Curator's comment: aranciamycin生合成gene cluster(ara-cluster)のクローニングとシークエンス報告。 ORF4(942aa): regulator このORFがara-clusterの5'末だと言っているが理由不明。 その他の詳細情報なし。 Related Reference ACC C1IC33 PmId Curator's comment: Blast 16th, id40%, 1e-130 Streptomyces cacaoi subsp. asoensis_polY Response regulator polyoxin生合成遺伝子 転写解析からpolYがregulatory geneである可能性が示唆された。 また、polY欠損株の解析から、polYはpolyoxin生合成に必須であることを示した(our unpublished data)。 今後さらなる機能解析実験が必要だと述べている。 ACC P25941 PmId PMID 2253887: Primary structure of AfsR, a global regulatory protein for secondary metabolite formation in Streptomyces coelicolor A3(2). (Gene. , 1990) PMID 11952895: afsS is a target of AfsR, a transcriptional factor with ATPase activity that globally controls secondary metabolism in Streptomyces coelicolor A3(2). (Mol Microbiol. , 2002) PMID 17434533: AfsR recruits RNA polymerase to the afsS promoter: a model for transcriptional activation by SARPs. (J Mol Biol. , 2007) Curator's comment: Blast 42nd, id36%, 1e-100 Streptomyces coelicolor_afsR(afsB) Regulatory protein afsR --- [PMID: 2253887](1990) S.lividansのafsBを相補。 pigment生産に関するregulatory proteinとして同定。 2次代謝系のglobal regulatory proteinだとしている。 --- [PMID: 11952895](2002) afsRのターゲットがafsSであることを示し、afsR欠失株ではafsSの転写が起こらないことを示す。 --- [PMID: 17434533](2007) afsRがafsSの上流に結合して、RNA polymeraseのリクルートを介して転写活性化を行うことを示した。
- Aran_00050 (Aran_00050, DQ915964 11256-9913, -): putative cytochrome P450. 3.3 modification reduction
  note: orf5
  PMID 17357167: Cloning and heterologous expression of the aranciamycin biosynthetic gene cluster revealed a new flexible glycosyltransferase. (Chembiochem. , 2007) Curator's comment: aranciamycin生合成gene cluster(ara-cluster)のクローニングとシークエンス報告。 ORF5(446aa): oxido-reductase 配列解析から、ORF22はFAD-dependentな、ORF5はCYP450-dependentな oxygenaseをコードし、aranciamycinのC-8とC-10へ酸素を導入することを担うと期待される。 --- Scheme 1 のC-10にはケト基がないが、間違いと思われる。 Related Reference ACC P48635 PmId PMID 8416893: Identification of a Saccharopolyspora erythraea gene required for the final hydroxylation step in erythromycin biosynthesis. (J Bacteriol. , 1993) PMID 7849045: ( , ) Curator's comment: Blast 31st, id43%, 1e-61 Saccharopolyspora erythraea_eryK Erythromycin C-12 hydroxylase(EC 1.14.13.154) --- [PMID: 8416893](1993) Saccharopolyspora erythraea (Streptomyces erythraeus)において、P450 monooxygenase familyに属するEryKが、erythromycin生合成の最終反応の1つであるmacrolactone ringのC-12 hydroxylationに関与していることをeryK変異体を作成して調べている。 --- [PMID: 7849045](1995) 不溶性封入体としてE.coliでEryKを過剰産生し、可溶化、再折りたたみ、active holo-EryK再構築をした。動態確認で、erythromycin Bより1200-1900倍もerythromycin Dを基質として好むことが分かった。
- Aran_00060 (Aran_00060, DQ915964 12216-11272, -): putative cyclase/dehydratase. 1st ring; 3.4 other modification
  note: orf6
  PMID 17357167: Cloning and heterologous expression of the aranciamycin biosynthetic gene cluster revealed a new flexible glycosyltransferase. (Chembiochem. , 2007) Curator's comment: aranciamycin生合成gene cluster(ara-cluster)のクローニングとシークエンス報告。 ORF6(314aa): cyclase 配列解析のみ。 ara clusterには2つのcyclases(ORF6, ORF12)があり、type II PKS genesの近くにある。 Related Reference ACC Q56167 NITE Jado_00120 PmId PMID 7881555: Cloning and characterization of polyketide synthase genes for jadomycin B biosynthesis in Streptomyces venezuelae ISP5230. (Microbiology. , 1994) PMID 9224566: Iterative type II polyketide synthases, cyclases and ketoreductases exhibit context-dependent behavior in the biosynthesis of linear and angular decapolyketides. (Chem Biol. , 1997) Curator's comment: Blast 24th, id54%, 8e-82 Streptomyces venezuelae_jadD Bifunctional cyclase/dehydrase -- [PMID: 7881555](1994) ORF4(=jadDに相当)は配列解析からbifunctional cyclase/dehydraseであると提唱されている。 ORF2-ORF4領域を含んだplasmidの染色体DNAへの組み込みは、jadomycin B産生を激しく抑制したが、成長や胞子色素沈着には影響なし。 -- [PMID: 9224566](1997) minimal PKS + KR + CYCをjadomycin, daunorubicin, tetracenomycinのgenesで構成し、そのplasmid発現株での産物を解析。 JadD, DpsFの両cyclasesはC-9で還元された10-ketidesの位置特異的なfirst-ring cyclase/dehydrasesであることが示された。 ACC Q54221 NITE Griseu_00050 PmId PMID 8169211: Cloning, sequencing, and analysis of the griseusin polyketide synthase gene cluster from Streptomyces griseus. (J Bacteriol. , 1994) PMID 9195917: Domain analysis of the molecular recognition features of aromatic polyketide synthase 
- Aran_00070 (Aran_00070, DQ915964 13039-12254, -): putative polyketide C-9 ketoreductase. 3.3 modification reduction
  note: orf7
  PMID 17357167: Cloning and heterologous expression of the aranciamycin biosynthetic gene cluster revealed a new flexible glycosyltransferase. (Chembiochem. , 2007) Curator's comment: aranciamycin生合成gene cluster(ara-cluster)のクローニングとシークエンス報告。 ORF7(261aa): ketoreductase 配列解析のみ。 minimal PKS genesのそばにある。 Related Reference ACC Q8VWB5 PmId PMID 8157619: Nucleotide sequence of the aknA region of the aklavinone biosynthetic gene cluster of Streptomyces galilaeus. (J Bacteriol. , 1994) Curator's comment: Blast 6th, id74%, 1e-105 Streptomyces galilaeus(3AR-33)_aknA AknA 2-hydroxyaklavinone(polyketide C9の位置にOH基が残っているaklavinone)を産生するS. galilaeus ANR-58では、aknAの配列に変更がある。 ACC Q56166 NITE Jado_00110 PmId PMID 7881555: Cloning and characterization of polyketide synthase genes for jadomycin B biosynthesis in Streptomyces venezuelae ISP5230. (Microbiology. , 1994) PMID 9224566: Iterative type II polyketide synthases, cyclases and ketoreductases exhibit context-dependent behavior in the biosynthesis of linear and angular decapolyketides. (Chem Biol. , 1997) Curator's comment: Blast 22nd, id70%, 1e-100 Streptomyces venezuelae_ORF5(jadE) Ketoreductase -- [PMID: 7881555](1994) ORF5(=jadEに相当)は配列解析からketoreductaseであると提唱されている。 ORF2-ORF4領域(ORF5も含まれる)を含んだplasmidの染色体DNAへの組み込みは、jadomycin B産生を激しく抑制したが、成長や胞子色素沈着には影響なし。 -- [PMID: 9224566](1997) minimal PKS + KR + CYCをjadomycin, daunorubicin, tetracenomycinのgenesで構成し、 そのplasmid発現株での産物を解析。 JadEはdecaketideだけでなく、octaketideも還元できる。 ACC Q54812 NITE Adria_00250 PmId P
- Aran_00080 (Aran_00080, DQ915964 13224-13679, +): hypothetical protein. 5.4 hypothetical protein
  note: orf8
  PMID 17357167: Cloning and heterologous expression of the aranciamycin biosynthetic gene cluster revealed a new flexible glycosyltransferase. (Chembiochem. , 2007) Curator's comment: aranciamycin生合成gene cluster(ara-cluster)のクローニングとシークエンス報告。 ORF8(195aa): aromatase 配列解析のみ。 minimal PKS genesのそばにある。 Related Reference ACC Q9ZAT9 NITE Adria_00050 PmId PMID 9864344: Doxorubicin overproduction in Streptomyces peucetius: cloning and characterization of the dnrU ketoreductase and dnrV genes and the doxA cytochrome P-450 hydroxylase gene. (J Bacteriol. , 1999) PMID 10631513: A two-plasmid system for the glycosylation of polyketide antibiotics: bioconversion of epsilon-rhodomycinone to rhodomycin D. (Chem Biol. , 1999) Curator's comment: Blast 6th, id54%, 7e-29, N末約60aa余る Streptomyces peucetius_dpsH Daunorubicin biosynthesis enzyme [DoBISCUIT]hypothetical protein --- [PMID: 9864344](1999) dpsH::aphII mutantは、有意な量のRHOを蓄積したが、daunorubicin (DNR) or doxorubicin (DXR)はしなかった。(TLC and HPLC analysis) このmutantでの相補実験もしたがdpsH geneの役割についての明白な結論に到達できなかった。 dpsHはdaunosamine生合成またはRHOへのdaunosamine付着に関連する可能性あり? --- [PMID: 10631513](1999) dpsH(dnmW) geneの役割の再評価をしている。 dpsH in-frame mutantは、RHOの蓄積が増える(160-273%)が、DNR(23-34%) and DXR(10-24%)の産生もまだいくらかある。 よってdpsHは、anthracycline glycosides RHOD, DNR and DXRの形成において、重要ではあるが絶対的に必要ではない。これを受けてdpsH→dnmWへ改名している。 DiscussionにdnmQ or dnmWどちらかの欠損は厳しくdTDP-daunosamineの形成を減らす、との記述があるがdTDP-daunosamine量を測定している実験の記載はなく由来不明。 ACC Q2PA04 NITE Stref_00110 PmId PMID 16751529: Isolatio
- Aran_00090 (Aran_00090, DQ915964 14120-13854, -): polyketide synthase acyl carrier protein subunit. type II PKS; 1.1 PKS
  note: ACP; orf9
  domain order (lower case is inactive): ACP
  PMID 17357167: Cloning and heterologous expression of the aranciamycin biosynthetic gene cluster revealed a new flexible glycosyltransferase. (Chembiochem. , 2007) Curator's comment: aranciamycin生合成gene cluster(ara-cluster)のクローニングとシークエンス報告。 ORF9(88aa): acyl-carrier protein ORFs 11, 10, 9は典型的なtype II PKS編成で見つかり、おそらくketo-synthase(KS) alpha, KS beta, ACPをコードする。 Related Reference ACC Q54219 NITE Griseu_00030 PmId PMID 8169211: Cloning, sequencing, and analysis of the griseusin polyketide synthase gene cluster from Streptomyces griseus. (J Bacteriol. , 1994) PMID 9108302: Post-translational modification of heterologously expressed Streptomyces type II polyketide synthase acyl carrier proteins. (FEBS Lett. , 1997) PMID 9738947: Acylation of Streptomyces type II polyketide synthase acyl carrier proteins. (FEBS Lett. , 1998) Curator's comment: Blast 6th, id55%, 6e-16 Streptomyces griseus_ORF3 Acyl carrier protein -- [PMID: 8169211](1994) griseusin polyketide synthase gene clusterの報告。 このORF3を含んだ領域の置換で、griseusins A and B産生能力を損失。 ORF3単独の機能は、配列解析から述べられている。 -- [PMID: 9108302](1997) E.coliにおけるactinorhodin (act), oxytetracycline (otc) and griseusin (gris) apo-ACPsのholo型形成に関する調査。 -- [PMID: 9738947](1998) 上記論文の続報。 holo-ACPsによるacylationの調査。
- Aran_00100 (Aran_00100, DQ915964 15370-14144, -): polyketide synthase chain length factor subunit. type II PKS; 1.1 PKS
  note: CLF; orf10
  domain order (lower case is inactive): CLF
  PMID 17357167: Cloning and heterologous expression of the aranciamycin biosynthetic gene cluster revealed a new flexible glycosyltransferase. (Chembiochem. , 2007) Curator's comment: aranciamycin生合成gene cluster(ara-cluster)のクローニングとシークエンス報告。 ORF10(408aa): chain length-factor ORFs 11, 10, 9は典型的なtype II PKS編成で見つかり、おそらくketo-synthase(KS) alpha, KS beta, ACPをコードする。 Related Reference ACC Q56164 NITE Jado_00090 PmId PMID 7881555: Cloning and characterization of polyketide synthase genes for jadomycin B biosynthesis in Streptomyces venezuelae ISP5230. (Microbiology. , 1994) PMID 9224566: Iterative type II polyketide synthases, cyclases and ketoreductases exhibit context-dependent behavior in the biosynthesis of linear and angular decapolyketides. (Chem Biol. , 1997) Curator's comment: Blast 16th, id65%, 1e-137 Streptomyces venezuelae_jadB Chain length determinant --- [PMID: 7881555](1994) ORF2(=JadBに相当)は配列解析からtype II PKSのCLFであると提唱されている。 ORF2-ORF4領域を含んだplasmidの染色体DNAへの組み込みは、jadomycin B産生を激しく抑制したが、成長や胞子色素沈着には影響なし。 -- [PMID: 9224566](1997) minimal PKS + KR + CYCをjadomycin, daunorubicin, tetracenomycinのgenesで構成し、そのplasmid発現株での産物を解析。 jadBもKS-betaとして使用されている。
- Aran_00110 (Aran_00110, DQ915964 16638-15367, -): polyketide synthase beta-ketoacyl synthase subunit. type II PKS; 1.1 PKS
  note: KS; orf11
  domain order (lower case is inactive): KS
  PMID 17357167: Cloning and heterologous expression of the aranciamycin biosynthetic gene cluster revealed a new flexible glycosyltransferase. (Chembiochem. , 2007) Curator's comment: aranciamycin生合成gene cluster(ara-cluster)のクローニングとシークエンス報告。 ORF11(423aa): ketosynthase ORFs 11, 10, 9は典型的なtype II PKS編成で見つかり、おそらくketo-synthase(KS) alpha, KS beta, ACPをコードする。 Related Reference ACC Q54173 NITE Urd_00120 PmId PMID 7592377: Cloning and characterization of a polyketide synthase gene from Streptomyces fradiae Tu2717, which carries the genes for biosynthesis of the angucycline antibiotic urdamycin A and a gene probably involved in its oxygenation. (J Bacteriol. , 1995) Curator's comment: Blast 4th, id79%, 0.0 Streptomyces fradiae_urdA Putative ketoacyl synthase urdEFABCDを含むcosmid purd8をS.lividans TK24へ導入すると、urdamycin抵抗性を獲得。 urdamycin産生株S.fradiae Tu2717染色体から、urdE-C末+urdFABを含むfragment g領域を削除するとurdamycin産生不可。 AA配列解析で、UrdAはPKS gene clustersのbeta-ketoacyl synthasesに高い類似性あり。 UrdAとUrdBはid36%で似ているが、UrdBにはないactive site cysteineをUrdAは持っている。 TcmK ketoacyl synthase or TcmL chain length factorのどちらかを障害してtetracenomycin C非産生にしたStreptomyces glaucescensのmutantで、urdFABを異種性発現したらどちらのmutantも相補され、tetracenomycin Cを産生できた。
- Aran_00120 (Aran_00120, DQ915964 17617-16844, -): putative cyclase. 2nd and 3rd ring; 3.4 other modification
  note: orf12
  PMID 17357167: Cloning and heterologous expression of the aranciamycin biosynthetic gene cluster revealed a new flexible glycosyltransferase. (Chembiochem. , 2007) Curator's comment: aranciamycin生合成gene cluster(ara-cluster)のクローニングとシークエンス報告。 ORF12(257aa): cyclase 配列解析のみ。 ara clusterには2つのcyclases(ORF6, ORF12)があり、type II PKS genesの近くにある。 Related Reference ACC Q9L4U2 NITE Acla_00250 PmId PMID 12715874: Studies on a second and third ring cyclization in anthracycline biosynthesis. (J Antibiot (Tokyo). , 2003) Curator's comment: Blast 5th, id67%, 4e-96 Streptomyces galilaeus_aknW Putative cyclase 異種性遺伝子発現によるanthracycline生合成での2nd and 3rd ring cyclizationの研究に焦点を合わせた論文。 cyclase gene_dpsYにpoint mutationがあるanthracycline非産生Streptomyces peucetius mutant D2は、putative cyclase gene S. galilaeus_aknWまたはS. nogalater_snoaMを含んだplasmidで相補され、daunomycinsを産生した。 ACC Q9RN54 NITE Nogl_00250 PmId PMID 11683270: The entire nogalamycin biosynthetic gene cluster of Streptomyces nogalater: characterization of a 20-kb DNA region and generation of hybrid structures. (Mol Genet Genomics. , 2001) PMID 12715874: Studies on a second and third ring cyclization in anthracycline biosynthesis. (J Antibiot (Tokyo). , 2003) Curator's comment: Blast 8th, id66%, 2e-94 Streptomyces nogalater_snoaM Putative polyketide cyclase -- [PMID: 11683270](2001) S. nogalater genomic DNA fragmentの配列解析と、異種性発現による産物解析。 nogalamycin生合成に関する20ORFsが明らかになった。 snoaM: polyketide cyclase snoaMは、aknW, orf1, dpsY, mtmYなどpolyketide cyclaseと有意な類似性あり。 p
- Aran_00130 (Aran_00130, DQ915964 18199-18807, +): putative two-component system response regulator. 4.1 transcriptional regulator
  note: orf13
  PMID 17357167: Cloning and heterologous expression of the aranciamycin biosynthetic gene cluster revealed a new flexible glycosyltransferase. (Chembiochem. , 2007) Curator's comment: aranciamycin生合成gene cluster(ara-cluster)のクローニングとシークエンス報告。 ORF13(202aa): regulator 配列解析。 ORF13はresponse regulatorをコードするかもしれない。 Related Reference ACC Q54821 NITE Adria_00100 PmId PMID 7868594: Regulation of daunorubicin production in Streptomyces peucetius by the dnrR2 locus. (J Bacteriol. , 1995) PMID 8892835: The DnrN protein of Streptomyces peucetius, a pseudo-response regulator, is a DNA-binding protein involved in the regulation of daunorubicin biosynthesis. (J Bacteriol. , 1996) PMID 10846224: The dnrO gene encodes a DNA-binding protein that regulates daunorubicin production in Streptomyces peucetius by controlling expression of the dnrN pseudo response regulator gene. (Microbiology. , 2000) PMID 20122958: The activator/repressor protein DnrO of Streptomyces peucetius binds to DNA without changing its topology. (Int J Biol Macromol. , 2010) PMID 20529134: Modulation of dnrN expression by intracellular levels of DnrO and daunorubicin in Streptomyces peucetius. (FEMS Microbiol Lett. , 2010) PMID 20158521: Daunorubicin efflux in Streptomyces peucetius modulates biosynthesis by feedback regulation. (FEMS Microbiol Lett. , 2010) Curator's comment: Blast 78th, id48%, 2e-42 Streptomyces peucetius_dnrN Regulatory protein [DoBISCUIT]transcriptional activator --- [PMID: 7868594](1995) DnrNはresponse reg